Left side:
- sartorypyrone F: CHEBI:231739; formula C26H38O4, charge 0; SMILES C=C1CC[C@H]2C(C)(C)[C@@H](O)CC[C@]2(C)[C@H]1CC/C(C)=C/Cc1c(O)cc(C)oc1=O
- acetyl-CoA [acetyl-CoA(4−)]: CHEBI:57288; formula C23H34N7O17P3S, charge -4; SMILES CC(=O)SCCNC(=O)CCNC(=O)[C@H](O)C(C)(C)COP(=O)([O-])OP(=O)([O-])OC[C@H]1O[C@@H](n2cnc3c(N)ncnc32)[C@H](O)[C@@H]1OP(=O)([O-])[O-]
Right side:
- sartorypyrone G: CHEBI:231741; formula C28H40O5, charge 0; SMILES C=C1CC[C@H]2C(C)(C)[C@@H](OC(C)=O)CC[C@]2(C)[C@H]1CC/C(C)=C/Cc1c(O)cc(C)oc1=O
- CoA [coenzyme A(4−)]: CHEBI:57287; formula C21H32N7O16P3S, charge -4; SMILES CC(C)(COP(=O)([O-])OP(=O)([O-])OC[C@H]1O[C@@H](n2cnc3c(N)ncnc32)[C@H](O)[C@@H]1OP(=O)([O-])[O-])[C@@H](O)C(=O)NCCC(=O)NCCS
Reaction SMILES (left to right): [H][C@]1(O)CC[C@]2(C)[C@@]([H])(CC/C(C)=C/CC3=C(O)C=C(C)OC3=O)C(=C)CC[C@@]2([H])C1(C)C.CC(=O)SCCNC(=O)CCNC(=O)[C@H](O)C(C)(C)COP(=O)([O-])OP(=O)([O-])OC[C@H]1O[C@@H](N2C=NC3=C2N=CN=C3N)[C@H](O)[C@@H]1OP(=O)([O-])[O-]>>[H][C@]1(CC/C(C)=C/CC2=C(O)C=C(C)OC2=O)C(=C)CC[C@@]2([H])C(C)(C)[C@@]([H])(OC(C)=O)CC[C@]12C.CC(C)(COP(=O)([O-])OP(=O)([O-])OC[C@H]1O[C@@H](N2C=NC3=C2N=CN=C3N)[C@H](O)[C@@H]1OP(=O)([O-])[O-])[C@@H](O)C(=O)NCCC(=O)NCCS
Status: approved, chemically balanced.

Enzymes curated in Swiss-Prot (1 proteins, 1 organisms):
- Aspergillus fumigatus (strain ATCC MYA-4609 / CBS 101355 / FGSC A1100 / Af293) (Neosartorya fumigata): spyB, Acetyltransferase spyB (Q4WBI0; physiological direction left-to-right; experimental; PMID:37860661)

Literature: PMID:37860661

These participants make up RHEA:80879: sartorypyrone F + acetyl-CoA = sartorypyrone G + CoA
